N-desmethyldauricine
Homo sapiens, Comparative Toxicogenomics Database, MeSH C079980

N-desmethyldauricine results in decreased expression of protein:
- CCND1, CDK2, MMP9, RELA (PMID 38908813)

N-desmethyldauricine results in increased cleavage of protein:
- PARP1 (PMID 38908813)

Interactions in context:
- [CYP3A4 protein results in increased glutathionylation of dauricine] which results in increased chemical synthesis of N-desmethyldauricine (PMID 19358519)

Effects on cell and tissue processes:
- N-desmethyldauricine results in increased apoptotic process, in Mammary Glands, Human, Cell Line, Tumor (PMID 38908813)
- N-desmethyldauricine results in decreased cellular metabolic process, in Mammary Glands, Human, Cell Line, Tumor (PMID 38908813)
- N-desmethyldauricine results in decreased cellular metabolic process, in MDA-MB-231 Cells (PMID 38908813)
- N-desmethyldauricine results in decreased cellular metabolic process, in Mammary Glands, Human, Cell Line, Tumor, Spheroids, Cellular (PMID 38908813)
- [N-desmethyldauricine affects mitotic cell cycle process] which results in increased G0 to G1 transition, in Mammary Glands, Human, Cell Line, Tumor (PMID 38908813)
- N-desmethyldauricine affects mitotic cell cycle process, in Mammary Glands, Human, Cell Line, Tumor (PMID 38908813)
- [N-desmethyldauricine affects mitotic cell cycle process] which results in increased mitotic S phase, in Mammary Glands, Human, Cell Line, Tumor (PMID 38908813)
- N-desmethyldauricine results in decreased wound healing, spreading of cells, in Mammary Glands, Human, Cell Line, Tumor (PMID 38908813)
